Reaction: trans-beta-D-Glucosyl-2-hydroxycinnamate <-> cis-beta-D-Glucosyl-2-hydroxycinnamate (SABIO-RK)